Relations of Homo sapiens TSPAN14 in Comparative Toxicogenomics Database, through Pathway Commons
Pathway Commons computed the links between genes from records about chemicals. Many just mean that two genes share a chemical or a treatment in the cited papers.

TSPAN14 has its state changed by OGA.
TSPAN14 is affected by Aflatoxin B2 alpha [PMID 30157460]; Arsenic [PMID 25304211]; Arsenic Trioxide [PMID 29633893]; CGP 52608 [PMID 28238834]; N(alpha)-methyl-L-tryptophan [PMID 31054353]; S-(1,2-dichlorovinyl)-L-cysteine [PMID 35811015]; Selenium [PMID 19244175]; Vitamin E [PMID 19244175]; aflatoxin B1 [PMID 30157460]; all-trans-retinoic acid [PMID 23830798, 33167477]; benzo[a]pyrene [PMID 27901495]; bisphenol A [PMID 30903817]; caffeine [PMID 35688186]; cyclosporin A [PMID 25562108, 27989131]; dexamethasone [PMID 25047013]; dicrotophos [PMID 28302478]; doxorubicin [PMID 29803840]; enzyme inhibitor [PMID 23301498]; ethyl methanesulfonate [PMID 23649840]; folic acid [PMID 21867686]; gold molecular entity [PMID 34973136]; ivermectin [PMID 32959892]; lipopolysaccharide [PMID 35811015]; propanal [PMID 26079696]; quercitrin [PMID 25193878].
TSPAN14 is affected by sulforaphane [PMID 26833863]; tert-butyl hydroperoxide [PMID 15336504]; valproic acid [PMID 17292431, 25979313, 29154799].
TSPAN14 is in a complex with RORA.